Metabolism and Physiological Effects of 4-Hydroxyhippuric Acid (SMP0125537, PW127096)

Organism: Homo sapiens
Category: Metabolite Pathway / Metabolic

Summary
4-Hydroxyhippuric, also known as 4-hydroxybenzoylglycine or 4-hydroxyhippate acid, is a metabolite of hippuric acid, and a uremic toxin. Benzoic acid is present in many fruits, such as apricots, prunes, and berries; many vegetables such as mushrooms (fungus), snap peas, cucumbers, and radishes; spices such as cinnamon, cloves, and allspice; nuts such as cashews, almonds, pistachios; and dairy products such as yogurt, milk, and cheese. Benzoic acid can also be synthesized by gut microbes through phenylalanine, however the exact mechanisms of synthesis in microbes is not well studied. Benzoic acid is transported out of the intestine via a monocarboxylate transporter into the blood. Then it is transported into the liver via another monocarboxylate transporter. In the mitochondira of the liver benzoic acid is catalyzed by the enzyme acyl-coenzyme A synthetase ACSM2A, mitochondrial, with ATP and coenzyme A into the metabolite Benzoyl-CoA. Benzoyl-CoA is then catalyzed by the enzyme glycine N-acyltransferase and a glycine, which produces hippuric acid. Hippuric acid leaves the mitochondria and is metabolized in the membrane of the endoplasmic reticulum by the enzyme cytochrome P450 1A2 to produce 4-Hydroxyhippuric. 4-Hydroxyhippuric is transported into the blood by a monocarboxylate transporter. 4-Hydroxyhippuric inhibits the Ca2+-ATPase on the plasma membrane of erythrocytes. This leads to apoptosis of the erythrocytes. It also induces free radical production in the renal proximal tubular cell line.

Proteins
Calcium-transporting ATPase type 2C member 1 (ATP2C1, P98194); Monocarboxylate transporter 1 (SLC16A1, P53985); Monocarboxylate transporter 8 (SLC16A2, P36021); Acyl-coenzyme A synthetase ACSM2A, mitochondrial (ACSM2A, Q08AH3); Glycine N-acyltransferase (GLYAT, Q6IB77); Cytochrome P450 1A2 (CYP1A2, P05177)

Compounds and other labels in the diagram
4-Hydroxyhippuric acid; Adenosine diphosphate; Adenosine triphosphate; Apoptosis; Benzoic acid; Benzoyl-CoA; Calcium; Coenzyme A; Glycine; Hippuric acid; Hydrogen Ion; Inhibition; NADP; NADPH; Oxygen; Pyrophosphate; Water

References
PMID 11168989, PMID 23061754, PMID 24265240, PMID 11766131, PMID 33668632, PMID 34201270, PMID 14702039